MNXR112817: (S)-limonene,NADPH:oxygen oxidoreductase

Reaction: (4S)-limonene + H(+) + O2 + NADPH = (4S)-Limonene-1,2-epoxide + NADP(+) + H2O
Mass and charge balanced.
Compounds:
- (4S)-limonene (MNXM1372148; chebi:15383), C10H16, charge 0, SMILES C=C(C)[C@@H]1CC=C(C)CC1
- H(+) (MNXM1; mnx:PROTON), H, charge 1, SMILES [H+]
- O2 (MNXM735438; chebi:15379), O2, charge 0, SMILES O=O
- NADPH (MNXM738702; chebi:57783), C21H26N7O17P3, charge -4, SMILES NC(=O)C1=CN([C@@H]2O[C@H](COP(=O)([O-])OP(=O)([O-])OC[C@H]3O[C@@H](N4C=NC5=C4N=CN=C5N)[C@H](OP(=O)([O-])[O-])[C@@H]3O)[C@@H](O)[C@H]2O)C=CC1
- (4S)-Limonene-1,2-epoxide (MNXM5545; chebi:82206), C10H16O, charge 0, SMILES C=C(C)[C@H]1CCC2(C)OC2C1
- NADP(+) (MNXM5; chebi:58349), C21H25N7O17P3, charge -3, SMILES NC(=O)C1=CC=C[N+]([C@@H]2O[C@H](COP(=O)([O-])OP(=O)([O-])OC[C@H]3O[C@@H](N4C=NC5=C4N=CN=C5N)[C@H](OP(=O)([O-])[O-])[C@@H]3O)[C@@H](O)[C@H]2O)=C1
- H2O (WATER; mnx:WATER), H2O, charge 0, SMILES [H]O[H]
EC numbers: 1.14.13.107 (limonene 1,2-monooxygenase)

The same reaction in each source database:
- KEGG R09389 ((S)-limonene,NADPH:oxygen oxidoreductase): (S)-Limonene + NADPH + Oxygen + H+ <=> (4S)-Limonene-1,2-epoxide + NADP+ + H2O
- ModelSEED rxn16226 ((S)-limonene,NADPH:oxygen oxidoreductase; R09389): NADPH + O2 + H+ + Limonene = H2O + NADP + (4S)-Limonene-1,2-epoxide
